Organism: Homo sapiens

Regulation collected from pathway and interaction resources:
ESR1 (Estrogen receptor) induces transcription of [this gene product] [HTRI, HTRIdb, DoRothEA confidence D; PMID 20034404]
Binding partners, no direction known: NDUFB11 [HINT, HuRI, IntAct; PMID 33961781, 32296183]

Intercellular roles and location: intracellular, transmembrane

Target: TIMMDC1
Identifier: Q9NPL8
Protein name: Complex I assembly factor TIMMDC1, mitochondrial